Reaction: diphosphate (MNXM11) + a medium-chain fatty acyl-CoA (MNXM61284) + AMP (MNXM728294) = ATP (MNXM3) + a medium-chain fatty acid (MNXM61283) + CoA (MNXM727276)
Not balanced or not checked.
Compounds:
- diphosphate (MNXM11; chebi:33019), HO7P2, charge -3, SMILES [H]OP(=O)([O-])OP(=O)([O-])[O-]
- a medium-chain fatty acyl-CoA (MNXM61284; chebi:90546), C22H31N7O17P3S*, charge -4, SMILES [*]C(=O)SCCNC(=O)CCNC(=O)[C@H](O)C(C)(C)COP(=O)([O-])OP(=O)([O-])OC[C@H]1O[C@@H](N2C=NC3=C2N=CN=C3N)[C@H](O)[C@@H]1OP(=O)([O-])[O-]
- AMP (MNXM728294; chebi:456215), C10H12N5O7P, charge -2, SMILES NC1=NC=NC2=C1N=CN2[C@@H]1O[C@H](COP(=O)([O-])[O-])[C@@H](O)[C@H]1O
- ATP (MNXM3; chebi:30616), C10H12N5O13P3, charge -4, SMILES NC1=NC=NC2=C1N=CN2[C@@H]1O[C@H](COP(=O)([O-])OP(=O)([O-])OP(=O)([O-])[O-])[C@@H](O)[C@H]1O
- a medium-chain fatty acid (MNXM61283; chebi:59558), CO2*, charge -1, SMILES [*]C(=O)[O-]
- CoA (MNXM727276; chebi:57287), C21H32N7O16P3S, charge -4, SMILES CC(C)(COP(=O)([O-])OP(=O)([O-])OC[C@H]1O[C@@H](N2C=NC3=C2N=CN=C3N)[C@H](O)[C@@H]1OP(=O)([O-])[O-])[C@@H](O)C(=O)NCCC(=O)NCCS

The same reaction in each source database:
- Rhea: a medium-chain fatty acid + ATP + CoA = a medium-chain fatty acyl-CoA + AMP + diphosphate

Names: medium-chain acyl-CoA ligase
EC numbers: 6.2.1.2 (medium-chain acyl-CoA ligase)
Source identifiers: Rhea 48340
MetaNetX MNXR169194
